PPP2CB: innate immunity interactions
Curated in InnateDB. Organism: Homo sapiens.

PPP2CB interacts with IGBP1 (physical association). two hybrid, PMID 9647778; affinity chromatography technology, PMID 18782753; affinity chromatography technology, PMID 19156129
Ubiquitination reaction involving PPP2CB and UBB (ubiquitination reaction). deubiquitinase assay, T cell, T-lymphocyte cell line, PMID 24816145